col2a1a (ZFIN:ZDB-GENE-980526-192)
GO-CAM causal activity model. Organism: Danio rerio.

Annotated activities:
- col2a1a acts causally upstream of or within notochord development [PMID 17543297]
- col2a1a acts causally upstream of or within axon guidance [PMID 27339293]
- col2a1a acts causally upstream of or within embryonic skeletal system development [PMID 28835471]
Other statements:
- col2a1a (part of collagen trimer) [PMID 8589433]